Left side:
- 8-iso-prostaglandin F2alpha [8-epi-prostaglandin F2α(1−)]: CHEBI:77768; formula C20H33O5, charge -1; SMILES CCCCC[C@H](O)/C=C/[C@@H]1[C@H](C/C=C\CCCC(=O)[O-])[C@@H](O)C[C@H]1O
- UDP-alpha-D-glucuronate [UDP-α-D-glucuronate(3−)]: CHEBI:58052; formula C15H19N2O18P2, charge -3; SMILES O=C([O-])[C@H]1O[C@H](OP(=O)([O-])OP(=O)([O-])OC[C@H]2O[C@@H](n3ccc(=O)[nH]c3=O)[C@H](O)[C@@H]2O)[C@H](O)[C@@H](O)[C@@H]1O
Right side:
- 8-iso-prostaglandin F2alpha-glucuronide [8-iso-prostaglandin F2α-glucuronide(2−)]: CHEBI:229786; formula C26H40O11, charge -2; SMILES CCCCC[C@@H](/C=C/[C@@H]1[C@H](C/C=C\CCCC(=O)[O-])[C@@H](O)C[C@H]1O)O[C@@H]1O[C@H](C(=O)[O-])[C@@H](O)[C@H](O)[C@H]1O
- UDP [UDP(3−)]: CHEBI:58223; formula C9H11N2O12P2, charge -3; SMILES O=c1ccn([C@@H]2O[C@H](COP(=O)([O-])OP(=O)([O-])[O-])[C@@H](O)[C@H]2O)c(=O)[nH]1
- H(+) [hydron]: CHEBI:15378; formula H, charge 1; SMILES [H+]
Reaction SMILES (left to right): CCCCC[C@H](O)/C=C/[C@@H]1[C@H](C/C=C\CCCC(=O)[O-])[C@@H](O)C[C@H]1O.O=C1C=CN([C@@H]2O[C@H](COP(=O)([O-])OP(=O)([O-])O[C@H]3O[C@H](C(=O)[O-])[C@@H](O)[C@H](O)[C@H]3O)[C@@H](O)[C@H]2O)C(=O)N1>>CCCCC[C@@H](/C=C/[C@@H]1[C@H](C/C=C\CCCC(=O)[O-])[C@@H](O)C[C@H]1O)O[C@@H]1O[C@H](C(=O)[O-])[C@@H](O)[C@H](O)[C@H]1O.O=C1C=CN([C@@H]2O[C@H](COP(=O)([O-])OP(=O)([O-])[O-])[C@@H](O)[C@H]2O)C(=O)N1.[H+]
Status: approved, chemically balanced.

Enzymes curated in Swiss-Prot (7 proteins, 3 organisms):
- Homo sapiens (Human): UGT1A9, UDP-glucuronosyltransferase 1A9 (O60656; physiological direction left-to-right; experimental; PMID:38211441); UGT2B7, UDP-glucuronosyltransferase 2B7 (P16662; physiological direction left-to-right; experimental; PMID:38211441); UGT1A1, UDP-glucuronosyltransferase 1A1 (P22309; physiological direction left-to-right; experimental; PMID:38211441)
- Mus musculus (Mouse): Ugt1a9, UDP-glucuronosyltransferase 1A9 (Q62452; physiological direction left-to-right; by similarity); Ugt1a1, UDP-glucuronosyltransferase 1A1 (Q63886; physiological direction left-to-right; by similarity)
- Rattus norvegicus (Rat): Ugt2b7, UDP-glucuronosyltransferase 2B7 (Q62789; physiological direction left-to-right; by similarity); Ugt1a1, UDP-glucuronosyltransferase 1A1 (Q64550; physiological direction left-to-right; by similarity)

Literature: PMID:38211441

These participants make up RHEA:79907: 8-iso-prostaglandin F2alpha + UDP-alpha-D-glucuronate = 8-iso-prostaglandin F2alpha-glucuronide + UDP + H(+)
